WIPI family
Organism: Homo sapiens
Source: HGNC, mainclass

Members (4):
- WDR45, WDR45B, WIPI1, WIPI2